Reaction: PMF [side 1] + chloride [side 2] = PMF [side 2] + chloride [side 1]
Mass and charge balanced. Transport between compartments.
Compounds:
- PMF (MNXM01; mnx:PMF), H, charge 1, SMILES [H+]
- chloride (MNXM735978; chebi:17996), Cl, charge -1, SMILES [Cl-]

The same reaction in each source database:
- BiGG: Chloride [cytosol] + H+ [extracellular] = H+ [cytosol] + Chloride [extracellular]
- BiGG: H+ [cytosol] + Chloride [chloroplast] = Chloride [cytosol] + H+ [chloroplast]
- BiGG: H+ [cytosol] + Chloride [mitochondrion] = Chloride [cytosol] + H+ [mitochondrion]

Names: Chloride:proton antiporter (2:1)

Source identifiers: BiGG CLt_e, BiGG CLt_h, BiGG CLt_m
MetaNetX MNXR155306
